TFRC: innate immunity interactions
Curated in InnateDB. Organism: Homo sapiens.

- ADRB2 interacts with TFRC (physical association). coimmunoprecipitation, epithelial cell, embryonic kidney cell line, PMID 23798571; affinity chromatography technology, PMID 23798571
- HFE interacts with TFRC (physical association). anti tag coimmunoprecipitation, liver cancer cell, PMID 19254567; affinity chromatography technology, PMID 9465039
- LGALS3 interacts with TFRC (physical association). pull down, T cell, acute lymphoblastic leukemia cell line, PMID 16393961
- RNF2 interacts with TFRC (physical association). anti bait coimmunoprecipitation, epithelial cell, prostate gland, PMID 24457600; affinity chromatography technology, PMID 24457600
- TFRC interacts with ACAP1 (physical association). affinity chromatography technology, epithelial cell, cervical cancer cell line, PMID 16256741; coimmunoprecipitation, PMID 15525538